Pathway figure: MicroRNAs involved in aromatase regulation in breast cancer
Paper: MicroRNAs and Long Noncoding RNAs as Novel Therapeutic Targets in Estrogen Receptor-Positive Breast and Ovarian Cancers. Tushar Singh Barwal, et al. Int J Mol Sci. 2021 Apr;22(8):4072. PMC8071157, F3
Candidate Homo sapiens genes, from OCR of the figure and alias matching: CYP19A1, MIR125B1, MTOR, MIR27B, CREB1, NR5A2

Caption: MicroRNAs involved in aromatase regulation in breast cancer. (A) Role of Lethal-7f downregulating CYP19A1 mRNA levels in breast cancer patients. (B) Role of MIR125B1 in upregulating aromatase level by activating Akt/PI3K/mTOR pathway, contributing to chemoresistance and increasing tumor proliferation. (C) Role of MIR27B in downregulating CREB1 and NR5A2 mRNA, upregulating aromatase level and cholesterol biosynthesis in breast cancer patients.
